Sco-GEM: Fatty Acid Degradation
Organism: Streptomyces coelicolor A3(2)
2 reactions and 16 genes.
The model file names no subsystems; reactions are grouped by the subsystem or pathway that their identifiers have in BiGG, VMH, KEGG or MetaCyc, so a group may be only a fragment of its pathway.

1. fatty-acid-CoA ligase (tetradecanoate) (FACOAL140), EC 6.2.1.3
   ATP + Coenzyme A + tetradecanoate (n-C14:0) -> AMP + Diphosphate + Tetradecanoyl-CoA (n-C14:0CoA)  (cytoplasm)
   Genes: SC2G5.17 or SC2G5.16 or SC6G10.04 or SCC24.15 or SCC77.28c or SCC46.05c or SCE36.03 or 2SC10A7.10 or StBAC16H6.18c or SC4B5.02c or SC6F7.21 or SC7A12.11 or SCO4503 or SCO6790

2. 3-hydroxybutyryl-CoA epimerase (HBCOA3E), EC 5.1.2.3
   (S)-3-Hydroxybutanoyl-CoA <-> (R)-3-Hydroxybutanoyl-CoA  (cytoplasm)
   Genes: SC5F2A.15 or SC6A5.38

Genes: SC2G5.17, SC2G5.16, SC6G10.04, SCC24.15, SCC77.28c, SCC46.05c, SCE36.03, 2SC10A7.10, StBAC16H6.18c, SC4B5.02c, SC6F7.21, SC7A12.11, SCO4503, SCO6790, SC5F2A.15, SC6A5.38